Glycan: GSGGGol
KEGG glycan G06258
Also called: (Glc)5 (LAraf)1 (Xyl)1

Properties
Mass: 1093
Composition: (Glc)5 (LAraf)1 (Xyl)1
Class: Polysaccharide

Cross-references
CCSD
GlycomeDB:
JCGGDB:
